Reaction: trimethylamine (MNXM1094294) + 2 an oxidized c-type cytochrome (MNXM230) + H2O (WATER) = 3 H(+) (MNXM1) + 2 a reduced c-type cytochrome (MNXM731959) + trimethylamine N-oxide (MNXM736072)
Mass and charge balanced.
Compounds:
- trimethylamine (MNXM1094294; chebi:58389), C3H10N, charge 1, SMILES C[NH+](C)C
- an oxidized c-type cytochrome (MNXM230; metacycM:Cytochromes-C-Oxidized), C34H32FeN4O4S2*2, charge -1, SMILES [*]SC(C)C1=C(C)C2=CC3=C(C(C)S[*])C(C)=C4C=C5C(C)=C(CCC(=O)[O-])C6=[N+]5[Fe-]5(N7C(=CC1=[N+]25)C(C)=C(CCC(=O)[O-])C7=C6)N43
- H2O (WATER; mnx:WATER), H2O, charge 0, SMILES [H]O[H]
- H(+) (MNXM1; mnx:PROTON), H, charge 1, SMILES [H+]
- a reduced c-type cytochrome (MNXM731959; metacycM:Cytochromes-C-Reduced), C34H32FeN4O4S2*2, charge -2, SMILES [*]SC(C)C1=C(C)C2=CC3=C(C(C)S[*])C(C)=C4C=C5C(C)=C(CCC(=O)[O-])C6=[N+]5[Fe-2]5(N7C(=CC1=[N+]25)C(C)=C(CCC(=O)[O-])C7=C6)N43
- trimethylamine N-oxide (MNXM736072; chebi:15724), C3H9NO, charge 0, SMILES C[N+](C)(C)[O-]

The same reaction in each source database:
- MetaCyc: trimethylamine + 2 an oxidized c-type cytochrome + H2O <= trimethylamine N-oxide + 2 a reduced c-type cytochrome + 3 H+

Names: trimethylamine-N-oxide reductase
EC numbers: 1.7.2.3 (trimethylamine-N-oxide reductase)
Source identifiers: MetaCyc 1.7.2.3-RXN
MetaNetX MNXR139917
